3'-phosphoadenylyl-sulfate:glycochenodeoxycholate 7-sulfotransferase
KEGG reaction R07289

Equation:
3'-Phosphoadenylyl sulfate + Glycochenodeoxycholate <=> Adenosine 3',5'-bisphosphate + Glycochenodeoxycholate 7-sulfate

Compounds:
* 3'-Phosphoadenylyl sulfate (C00053, C10H15N5O13P2S)
* Adenosine 3',5'-bisphosphate (C00054, C10H15N5O10P2)
* Glycochenodeoxycholate (C05466, C26H43NO5)
* Glycochenodeoxycholate 7-sulfate (C15559, C26H43NO8S)

Substrate-product pairs:
* 3'-Phosphoadenylyl sulfate / Adenosine 3',5'-bisphosphate (RC00007)
* Glycochenodeoxycholate / Glycochenodeoxycholate 7-sulfate (RC00231)

Enzymes:
* glycochenodeoxycholate sulfotransferase (EC 2.8.2.34)

Cross-references:
* RHEA: 17692
